Category: Heterotopia, Periventricular, Autosomal Recessive
Organism: Homo sapiens
Source: DisGeNet, disease

Members (3):
ARFGEF2, DCHS1, FAT4